Caption: Schematic representation of photobiomodulatory effects through its action on the mitochondrial cytochrome C oxidase and activation of several signaling molecules. Following photobiostimulation, the mitochondrial chromophore, cytochrome C oxidase lead to ROS generation which in turn activates the PI3K/Akt pathway, while the effector enzyme, adenylyl cyclase, converts ATP to cyclic AMP (cAMP). cAMP could either activate pKA and RAS which further leads SIRT and ERK Signaling to promote cell survival, inhibit inflammatory processes, and apoptosis. NO release could also lead to NO-mediated vasodilation.
Paper: The Beneficial Role of Photobiomodulation in Neurodegenerative Diseases. Ayodeji Abijo, et al. Biomedicines. 2023 Jul;11(7):1828. PMC10377111, F2
Pathway figure: Beneficial Role of Photobiomodulation in Neurodegenerative Diseases
